MNXR156113: 3-hydroxyacyl-CoAdehydratase

Reaction: 3-Hydroxyisovaleryl-CoA (MNXM1093184) = 3-methylbut-2-enoyl-CoA (MNXM1363971) + H2O (WATER)
Not balanced or not checked.
Compounds:
- 3-Hydroxyisovaleryl-CoA (MNXM1093184; biggM:hivcoa)
- 3-methylbut-2-enoyl-CoA (MNXM1363971; chebi:57344), C26H38N7O17P3S, charge -4, SMILES CC(C)=CC(=O)SCCNC(=O)CCNC(=O)[C@H](O)C(C)(C)COP(=O)([O-])OP(=O)([O-])OC[C@H]1O[C@@H](N2C=NC3=C2N=CN=C3N)[C@H](O)[C@@H]1OP(=O)([O-])[O-]
- H2O (WATER; mnx:WATER), H2O, charge 0, SMILES [H]O[H]

The same reaction in each source database:
- BiGG ECOAH40 (3-hydroxyacyl-CoAdehydratase): 3-Hydroxyisovaleryl-CoA = H2O H2O + 3-Methylbut-2-enoyl-CoA
